Pathway: dUMP biosynthesis
Organism: Haemophilus influenzae (strain PittEE)

Class: Pyrimidine metabolism

Sub-pathway: dUMP from dCTP (dUTP route)
Step 1 of 2: dCTP deaminase, gene dcd (CGSHiEE_02630), UniProt A5UB16, EC 3.5.4.13
  dCTP + H2O + H(+) = dUTP + NH4(+) [RHEA:22680]
  Evidence for the pathway: by sequence model
Step 2 of 2: Deoxyuridine 5'-triphosphate nucleotidohydrolase, gene dut (CGSHiEE_07190), UniProt A5UDB4, EC 3.6.1.23
  dUTP + H2O = dUMP + diphosphate + H(+) [RHEA:10248]
  Cofactors: Mg(2+)
  Evidence for the pathway: by sequence model
